Target: GATA6
Organism: Homo sapiens
Identifier: Q92908
Protein name: Transcription factor GATA-6

Regulation collected from pathway and interaction resources:
AKT2 (RAC-beta serine/threonine-protein kinase) acts on GATA6 [PhosphoSite, iPTMnet; PMID 25969542]
GSK3A (Glycogen synthase kinase-3 alpha) inhibits GATA6 [SIGNOR, iPTMnet; PMID 27273097]
GSK3B (Glycogen synthase kinase-3 beta) inhibits GATA6 [PhosphoSite, SIGNOR; PMID 27273097]
MAPK3 (Mitogen-activated protein kinase 3) acts on GATA6 [HPRD, PhosphoSite, iPTMnet, phosphoELM; PMID 18454176]
MED1 (Mediator of RNA polymerase II transcription subunit 1) activates GATA6 [HPRD, Wang; PMID 11724781]
Signalling regulators without a cited paper, each acts on GATA6: MAPK1 [HPRD, PhosphoSite, iPTMnet, phosphoELM]
NANOG (Homeobox protein NANOG) represses transcription of GATA6 [ExTRI, NTNU.Curated, SIGNOR, TRRUST, DoRothEA confidence D; PMID 15983365, 17615266, 22795133]
POU5F1 (POU domain, class 5, transcription factor 1) represses transcription of GATA6 [NTNU.Curated, Pavlidis2021, SIGNOR, TRRUST, DoRothEA confidence D; PMID 14990861, 17068183, 22795133]
HEY1 (Hairy/enhancer-of-split related with YRPW motif protein 1) represses transcription of GATA6 [ExTRI, TRRUST, DoRothEA confidence D; PMID 16199874]
HEY2 (Hairy/enhancer-of-split related with YRPW motif protein 2) represses transcription of GATA6 [ARACNe-GTEx, TRRUST, DoRothEA confidence A; PMID 16199874]
PRDM4 (PR domain zinc finger protein 4) induces transcription of GATA6 [GOA; PMID 23918801]
SOX2 (Transcription factor SOX-2) induces transcription of GATA6 [Pavlidis2021; PMID 24669837]
SOX7 (Transcription factor SOX-7) induces transcription of GATA6 [ExTRI, NTNU.Curated; PMID 15542856]
hsa-miR-181b-5p targets the mRNA of GATA6 [miR2Disease, miRTarBase, miRecords; PMID 19585654, 26046358]
hsa-miR-196b-5p targets the mRNA of GATA6 [miRTarBase; PMID 27902469, 32041891]
hsa-miR-181a-5p targets the mRNA of GATA6 [miR2Disease, miRTarBase, miRecords; PMID 19585654]
hsa-miR-181c targets the mRNA of GATA6 [miR2Disease, miRTarBase, miRecords; PMID 19585654]
Phosphorylation at Ser37 by GSK3A [SIGNOR; PMID 27273097]; GSK3B [PhosphoSite, SIGNOR; PMID 27273097]
Phosphorylation at Ser266 by MAPK3 [HPRD, PhosphoSite, phosphoELM]; MAPK1 [HPRD, PhosphoSite, phosphoELM]
Phosphorylation at Ser290 by AKT2 [PhosphoSite]
Binding partners, no direction known: HHEX [HPRD, SPIKE; PMID 15016828]

Intercellular roles and location: intracellular